SBML model, repository pnnl/Pathway_Controlled_Optimization: Generated from the BioCyc Pathway/Genome Database Rhodospirillum rubrum ATCC 11170

Compartments: CCO-CYTOSOL

Species
- ADP: symbol ADP_c; CHEBI:456216; cas 58-64-0; HMDB HMDB01341; PubChem 7058055; KEGG C00008
- ammonium: symbol AMMONIUM_c; CHEBI:28938; cas 14798-03-9; HMDB HMDB41827; PubChem 223; KEGG C01342
- ATP: symbol ATP_c; CHEBI:30616; cas 56-65-5; HMDB HMDB00538; PubChem 5461108; KEGG C00002
- carbamoyl phosphate: symbol CARBAMOYL__45__P_c; CHEBI:58228; cas 590-55-6; HMDB HMDB01096; PubChem 3423467; KEGG C00169
- N-carbamoyl-L-aspartate: symbol CARBAMYUL__45__L__45__ASPARTATE_c; CHEBI:32814; cas 16649-79-9; HMDB HMDB00828; PubChem 5460257; KEGG C00438
- CO2: symbol CARBON__45__DIOXIDE_c; CHEBI:16526; cas 124-38-9; HMDB HMDB01967; PubChem 280; KEGG C00011
- CDP: symbol CDP_c; CHEBI:58069; cas 63-38-7; HMDB HMDB01546; PubChem 20056867; KEGG C00112
- CTP: symbol CTP_c; CHEBI:37563; cas 65-47-4; HMDB HMDB00082; PubChem 7058166; KEGG C00063
- dCDP: symbol DCDP_c; CHEBI:58593; cas 800-73-7; HMDB HMDB01245; PubChem 21122964; KEGG C00705
- dCTP: symbol DCTP_c; CHEBI:61481; cas 2056-98-6; HMDB HMDB00998; PubChem 25244665; KEGG C00458
- (S)-dihydroorotate: symbol DI__45__H__45__OROTATE_c; CHEBI:30864; cas 5988-19-2; HMDB HMDB00528; PubChem 5460289; KEGG C00337
- a 7,8-dihydrofolate: symbol DIHYDROFOLATE__45__GLU__45__N_c
- dUDP: symbol DUDP_c; CHEBI:60471; HMDB HMDB01000; PubChem 25246037; KEGG C01346
- dUMP: symbol DUMP_c; CHEBI:246422; cas 964-26-1; HMDB HMDB01409; PubChem 18601100; KEGG C00365
- dUTP: symbol DUTP_c; CHEBI:61555; cas 1173-82-6; HMDB HMDB01191; PubChem 25244408; KEGG C00460
- formate: symbol FORMATE_c; CHEBI:15740; cas 64-18-6; HMDB HMDB00142; PubChem 283; KEGG C00058
- fumarate: symbol FUM_c; CHEBI:29806; cas 110-17-8; HMDB HMDB00134; PubChem 5460307; KEGG C00122
- L-glutamine: symbol GLN_c; CHEBI:58359; cas 56-85-9; HMDB HMDB00641; PubChem 6992086; KEGG C00064
- L-glutamate: symbol GLT_c; CHEBI:29985; cas 56-86-0; HMDB HMDB00148; PubChem 5460299; KEGG C00025
- hydrogencarbonate: symbol HCO3_c; CHEBI:17544; cas 71-52-3; HMDB HMDB00595; PubChem 769; KEGG C00288
- L-aspartate: symbol L__45__ASPARTATE_c; CHEBI:29991; cas 56-84-8; HMDB HMDB00191; PubChem 5460294; KEGG C00049
- a 5,10-methylenetetrahydrofolate: symbol METHYLENE__45__THF__45__GLU__45__N_c
- NADP+: symbol NADP_c; CHEBI:58349; cas 53-59-8; HMDB HMDB00217; PubChem 15938972; KEGG C00006
- NADPH: symbol NADPH_c; CHEBI:57783; cas 2646-71-1; HMDB HMDB00221; PubChem 15983949; KEGG C00005
- orotate: symbol OROTATE_c; CHEBI:30839; cas 65-86-1; HMDB HMDB00226; PubChem 1492348; KEGG C00295
- orotidine 5'-phosphate: symbol OROTIDINE__45__5__45__PHOSPHATE_c; CHEBI:57538; cas 2149-82-8; HMDB HMDB00218; PubChem 46878393; KEGG C01103
- an oxidized thioredoxin: symbol Ox__45__Thioredoxin_c
- diphosphate: symbol PPI_c; CHEBI:29888; cas 2466-09-3; HMDB HMDB00250; PubChem 1023; KEGG C00013
- H+: symbol PROTON_c; CHEBI:15378; cas 12408-02-5; HMDB HMDB59597; PubChem 1038; KEGG C00080
- 5-phospho-alpha-D-ribose 1-diphosphate: symbol PRPP_c; CHEBI:58017; cas 13270-65-0; HMDB HMDB00280; PubChem 20848918; KEGG C00119
- phosphate: symbol Pi_c; CHEBI:43474; cas 14265-44-2; HMDB HMDB00973; PubChem 3681305
- a reduced thioredoxin: symbol Red__45__Thioredoxin_c
- succinate: symbol SUC_c; CHEBI:30031; cas 110-15-6; HMDB HMDB00254; PubChem 160419; KEGG C00042
- dTDP: symbol TDP_c; CHEBI:58369; cas 491-97-4; HMDB HMDB01274; PubChem 21124327; KEGG C00363
- a tetrahydrofolate: symbol THF__45__GLU__45__N_c; CHEBI:28624; PubChem 25202940; KEGG C03541
- dTMP: symbol TMP_c; CHEBI:63528; cas 365-07-1; HMDB HMDB01227; PubChem 16755631; KEGG C00364
- dTTP: symbol TTP_c; CHEBI:37568; cas 365-08-2; HMDB HMDB01342; PubChem 11988283; KEGG C00459
- UDP: symbol UDP_c; CHEBI:58223; cas 58-98-0; HMDB HMDB00295; PubChem 20056717; KEGG C00015
- UMP: symbol UMP_c; CHEBI:57865; cas 58-97-9; HMDB HMDB00288; PubChem 1778309; KEGG C00105
- UTP: symbol UTP_c; CHEBI:46398; cas 63-39-8; HMDB HMDB00285; PubChem 7058168; KEGG C00075
- H2O: symbol WATER_c; CHEBI:15377; cas 7732-18-5; HMDB HMDB02111; PubChem 962; KEGG C00001

Reactions
1. RXN-9929: (S)-dihydroorotate + fumarate => orotate + succinate
   EC 1.3.98.1, rhea 30062, KEGG R01867
2. DIHYDROOROT-RXN: H+ + N-carbamoyl-L-aspartate => (S)-dihydroorotate + H2O
   EC 3.5.2.3, rhea 24299, KEGG R01993
3. CARBPSYN-RXN: 2 ATP + L-glutamine + hydrogencarbonate + H2O => L-glutamate + carbamoyl phosphate + 2 ADP + phosphate + 2 H+
   EC 6.3.5.5, rhea 18634, KEGG R00575
4. THYMIDYLATESYN-RXN: a 5,10-methylenetetrahydrofolate + dUMP => dTMP + a 7,8-dihydrofolate
   EC 2.1.1.45, rhea 12105, KEGG R02101
5. DTMPKI-RXN: ATP + dTMP => ADP + dTDP
   EC 2.7.4.12, EC 2.7.4.13, EC 2.7.4.9, rhea 13518, KEGG R02094
6. RXN-12002: ATP + UMP => ADP + UDP
   EC 2.7.4.14, EC 2.7.4.22, rhea 24401, KEGG R00158
7. CTPSYN-RXN: ATP + UTP + L-glutamine + H2O => 2 H+ + ADP + phosphate + CTP + L-glutamate
   EC 6.3.4.2, rhea 26427, KEGG R00573
8. RXN-12195: H2O + CTP => H+ + phosphate + CDP
   EC 3.6.1.15, KEGG R00569
9. CDPREDUCT-RXN: CDP + a reduced thioredoxin => dCDP + an oxidized thioredoxin + H2O
   EC 1.17.4.1, rhea 28040, KEGG R02024
10. DCDPKIN-RXN: dCDP + ATP => dCTP + ADP
   EC 2.7.4.6, rhea 27679, KEGG R02326
11. DCTP-DEAM-RXN: H+ + H2O + dCTP => ammonium + dUTP
   EC 3.5.4.13, rhea 22681, KEGG R02325
12. DTDPKIN-RXN: dTDP + ATP => dTTP + ADP
   EC 2.7.4.6, rhea 27683, KEGG R02093
13. UDPREDUCT-RXN: UDP + a reduced thioredoxin => dUDP + an oxidized thioredoxin + H2O
   EC 1.17.4.1, rhea 28028, KEGG R02018
14. DUDPKIN-RXN: dUDP + ATP => dUTP + ADP
   EC 2.7.4.6, rhea 28583, KEGG R02331
15. RXN-8850: dUMP + a 5,10-methylenetetrahydrofolate + NADPH + H+ => dTMP + a tetrahydrofolate + NADP+
   EC 2.1.1.148, rhea 29044, KEGG R06613
16. DUTP-PYROP-RXN: dUTP + H2O => H+ + dUMP + diphosphate
   EC 3.6.1.23, EC 3.6.1.9, rhea 10249, KEGG R02100
17. RXN0-723: formate + CTP + H+ => dCTP + CO2 + H2O
   EC 1.1.98.6, rhea 51621
18. RXN0-724: formate + UTP + H+ => dUTP + CO2 + H2O
   EC 1.1.98.6, rhea 51629
19. ASPCARBTRANS-RXN: L-aspartate + carbamoyl phosphate => H+ + N-carbamoyl-L-aspartate + phosphate
   EC 2.1.3.2, rhea 20016, KEGG R01397
20. OROPRIBTRANS-RXN: 5-phospho-alpha-D-ribose 1-diphosphate + orotate => orotidine 5'-phosphate + diphosphate
   EC 2.4.2.10, rhea 10383, KEGG R01870
21. OROTPDECARB-RXN: H+ + orotidine 5'-phosphate => CO2 + UMP
   EC 4.1.1.23, rhea 11597, KEGG R00965
22. UDPKIN-RXN: UDP + ATP => UTP + ADP
   EC 2.7.4.6, rhea 25099, KEGG R00156